Kinetic measurements of one enzymatic reaction
Leishmania amazonensis: Aminopeptidases (EC 3.4.11). Source: Asymmetric peptidomimetics containing L-tartaric acid core inhibit the aspartyl peptidase activity and growth of Leishmania amazonensis promastigotes (PMID 29351078).
  forward direction; tissue promastigote; pH 3, 37 °C; concentration(7-Methoxycoumarin-4-acetyl-Gly-Lys-Pro-Ile-Leu-Phe-Phe-Arg-Leu-Lys(DNP)-D-Arg-amide) 5e-07 to 1.6e-05 M, Km(7-Methoxycoumarin-4-acetyl-Gly-Lys-Pro-Ile-Leu-Phe-Phe-Arg-Leu-Lys(DNP)-D-Arg-amide) 5.8e-07 M
  forward direction; tissue promastigote; inhibited by Diazo-acetyl-norleucine-methylester
  forward direction; tissue promastigote; inhibited by Pepstatin
  forward direction; tissue promastigote; inhibited by ((2R,3R)-4-(((S)-1-Carboxy-2-methylpropyl)amino)-2,3-dihydroxy-4-oxobutanoyl)-L-leucine
  forward direction; tissue promastigote; inhibited by (2R,3R)-2,3-Diacetoxy-N1-((S)-1-ethoxy-3-methyl-1-oxobutan-2-yl)-N4-((S)-1-ethoxy-4-methyl-1-oxopentan-2-yl)succinimidic acid
  forward direction; tissue promastigote; inhibited by (S)-2-(((2R,3R)-4-(((S)-1-Carboxy-2-phenylethyl)imino)-1,2,3,4-tetrahydroxybutylidene)amino)-4-methylpentanoic acid

Reaction: H2O + 7-Methoxycoumarin-4-acetyl-Gly-Lys-Pro-Ile-Leu-Phe-Phe-Arg-Leu-Lys(DNP)-D-Arg-amide <-> 7-Methoxycoumarin-4-acetic acid + Gly-Lys-Pro-Ile-Leu-Phe-Phe-Arg-Leu-Lys(DNP)-D-Arg-amide (SABIO-RK)